MXRA5 (matrix-remodelling associated 5)
Signalling relations curated in SPIKE. Organism: Homo sapiens.

Interacts with: EIF1B (Y2H) [PMID 17145710]